Disease: Activated PI3K-delta syndrome
KEGG disease H01387
Category: Immune system disease

Activated PI3K-delta syndrome (APDS) is a primary immunodeficiency characterized by recurrent respiratory infections, progressive airway damage, lymphopenia, increased circulating transitional B cells, increased immunoglobulin M, and reduced immunoglobulin G2 levels in serum and impaired vaccine responses. A dominant gain-of-function mutation has been found in the p110-delta protein, the catalytic subunit of phosphoinositide 3-kinase delta (PI3K-delta), encoded by the PIK3CD gene.

Genes:
(APDS/IMD14) PIK3CD (phosphatidylinositol-4,5-bisphosphate 3-kinase catalytic subunit delta)
(APDS2/IMD36) PIK3R1 (phosphoinositide-3-kinase regulatory subunit 1)

Pathways:
PI3K-Akt signaling pathway (hsa04151)
B cell receptor signaling pathway (hsa04662)

Networks:
TCR/BCR signaling (nt06537)

Drugs:
Leniolisib phosphate

Parent group:
Disorders of adaptive immunity
Primary immunodeficiency disease

Classification:
Human diseases in ICD-11 classification > 04 Diseases of the immune system > Primary immunodeficiencies > 4A01  Primary immunodeficiencies due to disorders of adaptive immunity
Pathway-based classification of diseases > Immune system > nt06537  TCR/BCR signaling

Cross-references:
ICD-11: 4A01.1Y
MeSH: C585640
OMIM: 615513 616005

References:
Angulo I et al. Phosphoinositide 3-kinase delta gene mutation predisposes to respiratory infection and airway damage. Science 342:866-71 (2013) doi:10.1126/science.1243292
Elkaim E et al. Clinical and immunologic phenotype associated with activated phosphoinositide 3-kinase delta syndrome 2: A cohort study. J Allergy Clin Immunol 138:210-218.e9 (2016) doi:10.1016/j.jaci.2016.03.022
